Text mining of the figure suggests these Homo sapiens genes: ANPEP, SLC5A1, LOX, CRABP2, NOX4, FMOD, THY1, SERPINB2, DDX60, CD274, IDO1, LIPG, TXNIP, ITGB3, SGCE, COL1A2, CELA1, FST, UNC45B, VLDLR

Caption: STRING-generated interaction network 10 most upregulated and 10 most downregulated genes that belongs to the “cell differentiation”, “cell growth”, “cell maturation” and “cell development” GO BP terms as well as “signaling pathways regulating pluripotency of stem cells” KEGG pathway. The intensity of the edges reflects the strength of interaction score.
Paper: New Gene Markers Expressed in Porcine Oviductal Epithelial Cells Cultured Primary In Vitro Are Involved in Ontological Groups Representing Physiological Processes of Porcine Oocytes. Magdalena Kulus, et al. Int J Mol Sci. 2021 Feb;22(4):2082. PMC7923230, F6
Pathway figure: New Gene Markers Expressed in Porcine Oviductal Epithelial Cells Cultured Primary In Vitro Are Involved in Ontological Groups Representing Physiological Processes of Porcine Oocytes
